MNXR152218: Murein lytic transglycosylase (murein3p3p) (periplasm)

Reaction: 2 N-Acetyl-D-glucosamine(anhydrous)N-Acetylmuramyl-tripeptide (MNXM63489) = Two linked disacharide tripeptide murein units (uncrosslinked, middle of chain) (MNXM741021)
Mass and charge balanced.

The same reaction in each source database:
- BiGG MLTGY3pp (Murein lytic transglycosylase (murein3p3p) (periplasm)): 2 N-Acetyl-D-glucosamine(anhydrous)N-Acetylmuramyl-tripeptide = Two linked disacharide tripeptide murein units (uncrosslinked, middle of chain)
